Adipocytes export fatty acids during times of energy deficit (involved pathways are marked with green arrows)
Targeting the NO/superoxide ratio in adipose tissue: relevance to obesity and diabetes management. Aleksandra Jankovic, et al. Br J Pharmacol. 2017 Jun;174(12):1570-1590. PMC5446578, F1

Adipocytes export fatty acids during times of energy deficit (involved pathways are marked with green arrows). The rise in cAMP, a sign of increased glucagon or adrenergic stimulation, and low insulin stimulate hydrolysis of triglycerides into glycerol and fatty acids. The increased cAMP pool activates PKA that, in turn, phosphorylates hormone‐sensitive lipase (HSL) and perilipins to increase lipolysis. Glycerol and fatty acids are mostly exported into the circulation for systemic utilization. A proportion of fatty acids is re‐esterified within the adipocytes, while another part may, after activation to form acetyl‐CoA, enter the mitochondria for β‐oxidation through carnitine palmitoyl transferase‐1 (CPT‐1). This rate‐limiting enzyme is inhibited by malonyl‐CoA, an intermediate of de novo lipogenesis regulated by acetyl carboxylase (ACC). ACC prevents the oxidation of fatty acids when adipocytes are in a lipogenic state. Inhibition of ACC by AMPK relieves this inhibition for β‐oxidation. Under positive energy balance, insulin regulates glucose and fatty acid uptake in adipose tissue, and expression and activity of enzymes involved in their metabolism and deposition into TAG, that is, lipogenesis (marked by red arrows). In short, insulin through binding to its cell surface receptor stimulates tyrosine kinase activity, which phosphorylates key residues on several ‘docking proteins’, IRS proteins. Assembly of a stable complex leads to the regulation (in most cases, activation) of downstream signalling pathways. Recruited proteins include the p85 regulatory subunit of PI3‐kinase, which stimulates signalling pathways ultimately leading to PI3‐kinase‐dependent serine/threonine PKAkt/PKB activation. Phosphorylation of Akt1 at two regulatory residues, Ser473 and Thr308, is critical for complete Akt/PKB activation in adipose tissue. Akt stimulates the translocation of the glucose transporter, GLUT4, to the plasma membrane, thereby promoting uptake of glucose into the cell. A high level of circulating insulin also stimulates PDE3B, promoting cAMP hydrolysis, lowering PKA activity and PKA‐dependent HSL phosphorylation, activation and lipolysis. Chronic insulin signalling enhances cAMP production through β‐adrenoceptor activation in adipocytes but also disrupts the signalling pathway between β‐adrenoceptors and PKA. Imported as well as de novo synthesized fatty acids from excess glucose combine with CoA, and after successive esterification, form TAG. The (re)‐esterification process requires production of glycerol‐3‐phosphate as a substrate for fatty acid re‐esterification into TAG. Glycerol‐3‐phosphate is mostly derived from glucose in the fed state (glycolytic intermediates). Because the glucose supply to the tissue is limited in the fasting state (lipolytic stimulation) and adipocytes have no significant glycerol kinase activity, glycerol‐3‐phosphate is acquired from lactate or pyruvate.
